Relations of Homo sapiens UBE2E4P in Comparative Toxicogenomics Database, through Pathway Commons

UBE2E4P is affected by butanal [PMID 26079696]; sodium arsenite [PMID 29301061].